A compound

[Properties]
* Formula: C16H23NO2
* Exact mass: 261.1729
* Mol weight: 261.36

[Reactions]
* S-Octanoyl-L-cysteinyl-protein + (2-Aminobenzoyl)acetate <=> this compound + CO2 + L-Cysteinyl-protein (R11589, EC 2.3.1.230)
* this compound <=> 2-Heptyl-4(1H)-quinolone + H2O (R11590, EC 2.3.1.230)

[Pathways]
* Phenazine biosynthesis (map00405)
* Metabolic pathways (map01100)
* Biosynthesis of secondary metabolites (map01110)

[Modules]
* PQS (Pseudomonas quinolone signal) biosynthesis, anthranilate (+ octanoyl-CoA) => HHQ => PQS (M01065)

The compound described above: 1-(2-Aminophenyl)decane-1,3-dione
KEGG compound C21490

[Cross-references]
* PubChem: 333497473
